MNXR115734: beta-cyclopiazonate:acceptor oxidoreductase (cyclizing)

Reaction: a reduced two electron carrier (MNXM36) + alpha-cyclopiazonate (MNXM736223) = beta-cyclopiazonate (MNXM737228) + Acceptor (MNXM8975)
Not balanced or not checked.
EC numbers: 1.21.99.1 (beta-cyclopiazonate dehydrogenase)

The same reaction in each source database:
- MetaCyc BETA-CYCLOPIAZONATE-DEHYDROGENASE-RXN: an oxidized electron carrier + beta-cyclopiazonate => a reduced two electron carrier + alpha-cyclopiazonate
- ModelSEED rxn19228 (beta-cyclopiazonate:acceptor oxidoreductase (cyclizing); BETA-CYCLOPIAZONATE-DEHYDROGENASE-RXN.c; beta-cyclopiazonate dehydrogenase; beta-cyclopiazonate oxidocyclase; beta-cyclopiazonate:(acceptor) oxidoreductase (cyclizing); beta-cyclopiazonic oxidocyclase): beta-Cyclopiazonate + Acceptor = alpha-Cyclopiazonate + Donor-H2
